Reaction: germacra-1(10),4,11(13)-trien-12-oate,[reduced NADPH---hemoprotein reductase]:oxygen oxidoreductase (6alpha-hydroxylating)
KEGG reaction R09575

Equation:
Germacrene A acid + [Reduced NADPH---hemoprotein reductase] + Oxygen <=> Costunolide + [Oxidized NADPH---hemoprotein reductase] + 2 H2O

Compounds:
  H2O (C00001, H2O)
  Oxygen (C00007, O2)
  [Reduced NADPH---hemoprotein reductase] (C03024)
  [Oxidized NADPH---hemoprotein reductase] (C03161)
  Costunolide (C09382, C15H20O2)
  Germacrene A acid (C19678, C15H22O2)

Substrate-product pairs:
  Costunolide / Germacrene A acid (RC02572)

Pathways:
  Sesquiterpenoid and triterpenoid biosynthesis (map00909)
  Biosynthesis of secondary metabolites (map01110)

Enzymes:
  costunolide synthase (EC 1.14.14.150)
  Transferred to 1.14.14.150 (EC 1.14.13.120)

Orthologs:
  costunolide synthase (CYP71BL2, K20561)

Comment:
  two-step reaction (see R12131+R12132)

Cross-references:
  RHEA: 28233
